N7-methylguanosine modification: from regulatory roles to therapeutic implications in cancer
N7-methylguanosine modification: from regulatory roles to therapeutic implications in cancer. Mengyuan Cai, et al. Am J Cancer Res. 2023;13(5):1640-1655. PMC10244098, F2

The process and molecular functions of m7G modification in RNA metabolism. Different methyltransferases were essential for introducing internal m7G modification and cap m7G modification at 5’-termial in human, including METTL1/WDR4, RNMT/RAM, WBSC22 and TGS1, relative locations are marked with numbers. In the nucleus, m7G-cap could be recognized by CBC to generate RNA nuclear exportation. In the cytoplasm, the binding of TMG-cap and Snuportin1 associated with importin-β enables RNA to be imported into the nucleus. m7G regulates RNA degradation by maintaining RNA geometry structure and protecting RNAs from 5’ exonucleases and RTD pathway. m7G promotes RNA maturation by affecting secondary structures. m7G regulates mRNA translation through eIF4E recognition, interference of ribosome pausing and tRNA decoding.

Automatic matches of the figure's words to Homo sapiens gene names (unchecked): WDR4, RNMT, TGS1
